Relations of Homo sapiens RPL7AP30 in Comparative Toxicogenomics Database, through Pathway Commons

RPL7AP30 is affected by chloropicrin [PMID 26352163]; methylparaben [PMID 31745603].